Causal activity model. Organism: Homo sapiens.

1. cysteine-type deubiquitinase activity, enabled by USP18 [PMID 42993275]
   input: TRIM25 [PMID 42993275]
   occurs in: cytoplasm [PMID 30404837]
   part of: positive regulation of RIG-I signaling pathway [PMID 42993275]
   directly positively regulates (+) step 2 (TRIM25 ubiquitin protein ligase activity) [PMID 42993275]

2. ubiquitin protein ligase activity, enabled by TRIM25 [PMID 17392790]
   input: RIGI [PMID 17392790]
   occurs in: cytoplasm [PMID 17392790]
   part of: positive regulation of RIG-I signaling pathway [PMID 17392790]
   directly positively regulates (+) step 3 (RIGI pattern recognition receptor activity) [PMID 17392790]

3. pattern recognition receptor activity, enabled by RIGI [PMID 19576794]
   occurs in: cytoplasm [PMID 15208624]
   part of: RIG-I signaling pathway [PMID 19576794]

Gene products: RIGI, TRIM25, USP18

Model: USP18-mediated deubiquitination of TRIM25 leading to RIG-I-mediated antiviral innate immune signaling (Human)
FFAR1/GPR119 -> OXM secretion is IC: OXM rose 5.66x only with combined K-757 (GPR40) + K-833 (GPR119) agonists in humans (PMID:40954563, abstract only); receptor expression in human L cells from RNA-seq (PMID:30733330).
Not modelled: CPE C-terminal trimming, bile acid (CDCA) and lipid/glucose stimulation of OXM (PMID:33459181, 35961260, 27322465), mouse neuromedin C/GRPR stimulation (Grpr is mouse-enriched), OXM in alpha cells/brain.
OXM enabler = GCG peptide chain UniProtKB:P01275-PRO_0000011255 (aa 53-89). PCSK1->OXM: human organoid PCSK1-/- reduces proglucagon-derived peptides by LC-MS/MS (PMID:36343264); mouse Pcsk1-/- markedly decreases intestinal OXM (PMID:14630721, abstract; ISS).
OXM->GLP1R from GLP1R-transfected HEK293 cAMP blocked by antagonist (PMID:27322465). OXM also acts on GCGR (not modelled). GLP1R target cell type not specified.